Regulator: IL23R
Type: protein
Organism: Homo sapiens
Identifier: Q5VWK5
Protein name: Interleukin-23 receptor

Targets:
1. IL23R up-regulates STAT4 (indirect). PMID 12023369
2. IL23R up-regulates JAK2 by binding. PMID 12023369
3. IL23R up-regulates TYK2 by binding. PMID 12023369
4. IL23R is a component of Interleukin-23 receptor-ligand complex (complex). PMID 12023369